EC 3.12.1.B1: tetrathionate hydrolase (BRENDA)
Reaction: tetrathionate + H2O = thiosulfate + sulfate + sulfur + 2 H+
Class: Hydrolases > Acting on sulfur-sulfur bonds > Acting on sulfur-sulfur bonds (only sub-subclass identified to date)
Synonyms: 4THase, Af-Tth, Ahos_1670, SH-tth, Teth, tetrathionate hydrolase, Tth1
MetaCyc pathways: tetrathionate oxidation

Kanao, T.; Kosaka, M.; Yoshida, K.; Nakayama, H.; Tamada, T.; Kuroki, R.; Yamada, H.; Takada, J.; Kamimura, K. Crystallization and preliminary X-ray diffraction analysis of tetrathionate hydrolase from Acidithiobacillus ferrooxidans (2013), Acta Crystallogr. Sect. F, 69, 692-694.
Organisms: Acidithiobacillus ferrooxidans
Protein: tth (Q0KK37)
Substrates and products: tetrathionate + H2O -> sulfur + thiosulfate + sulfate + 2 H+
Crystal structure: to 2.15 A resolution, space group P31 or P32, with unit-cell parameters a = b = 92.1, c = 232.6 A
Cloning: expression in Escherichia coli
Names used: 4THase

Krupovic, M.; Peixeiro, N.; Bettstetter, M.; Rachel, R.; Prangishvili, D. Archaeal tetrathionate hydrolase goes viral: secretion of a sulfur metabolism enzyme in the form of virus-like particles (2012), Appl. Environ. Microbiol., 78, 5463-5465.
Organisms: Acidianus hospitalis, Acidianus hospitalis W1, Acidianus hospitalis YS8
Protein: Ahos_1670 (F4B6C8) [Acidianus hospitalis, Acidianus hospitalis W1]
Localisation: extracellular (strain produces unusual filamentous particles with a zipper-like appearance, representing a secreted form of tetrathionate hydrolase) [Acidianus hospitalis]; the enzyme produces filamentous particles with a zipper-like appearance that represent a secreted form of a the genuine cellular enzyme, tetrathionate hydrolase [Acidianus hospitalis]
Subunits: x * 55000, dimers and multimers, SDS-PAGE [Acidianus hospitalis]; the enzyme produces filamentous particles with a zipper-like appearance that represent a secreted form of a the genuine cellular enzyme, tetrathionate hydrolase. The purified zipper-like proteins appear as cylindrical particles uniform in their width, 15 nm, and variable in length, 100 to 200 nm [Acidianus hospitalis]
Molecular weight: 55000 Da (x * 55000, dimers and multimers, SDS-PAGE) [Acidianus hospitalis]
Crystal structure: structural model of enzyme shows an eight-bladed beta-propeller topology. The electrostatic surface charge distribution reveals an overall opposite charge on the two faces of the discshaped molecule [Acidianus hospitalis]
Names used: Ahos_1670 (locus name) [Acidianus hospitalis]; Teth [Acidianus hospitalis]

Sugio, T.; Taha, T.M.; Takeuchi, F. Ferrous iron production mediated by tetrathionate hydrolase in tetrathionate-, sulfur-, and iron-grown Acidithiobacillus ferrooxidans ATCC 23270 cells (2009), Biosci. Biotechnol. Biochem., 73, 1381-1386.
Organisms: Acidithiobacillus ferrooxidans
Protein: tth (B7J3C9)
Substrates and products: enzyme additionally shows Fe3+-reductase activity, catalyzing Fe3+ reduction with tetrathionate. Tetrathionate hydrolase produces Fe2+ from with tetrathionate during growth on tetrathionate
Subunits: x * 52300, SDS-PAGE
Molecular weight: 52300 Da (x * 52300, SDS-PAGE)
pH optimum: 1.5-3.5 (reduction of Fe3+)

De Jong, G.A.H.; Hazeu, W.; Bos, P.; Kuenen, J.G. Isolation of the tetrathionate hydrolase from Thiobacillus acidophilus (1997), Eur. J. Biochem., 243, 678-683.
Organisms: Acidiphilium acidophilum
Substrates and products: pentathionate + H2O -> 2 sulfur + thiosulfate + sulfate + 2 H+; tetrathionate + H2O -> sulfur + thiosulfate + sulfate + 2 H+
Cofactors: presence of an organic cofactor. cofactor is not NAD+ or NADPH. No molybdenum is observed in the purified enzyme
Activators (+): sulfate (strong stimulation, maximal activity between 1 M and 2 M)
KM: 0.3 mM for tetrathionate (pH 3.0, 30°C, presence of 1 M ammonium sulfate)
Specific activity: 8 µmol/min/mg (pH 3.0, 30°C)
Localisation: soluble
Subunits: dimer (2 * 48000, SDS-PAGE)
Molecular weight: 48000 Da (2 * 48000, SDS-PAGE); 100000 Da (gel filtration)
pH optimum: 2.5
pH range: 1 (no residual activity); 7 (no residual activity)
Temperature optimum: 65 °C
Application: analysis (measurement of the enzyme activity during purification is based on the absorbance of the initial intermediates formed from tetrathionate in the ultraviolet region. Enzyme activity can also be measured by the scattering of insoluble sulfur in the visible region)

Bugaytsova, Z.; Lindstrom, E.B. Localization, purification and properties of a tetrathionate hydrolase from Acidithiobacillus caldus (2004), Eur. J. Biochem., 271, 272-280.
Organisms: Acidithiobacillus caldus, Acidithiobacillus caldus DSM 8584
Protein: tetH (A4ZV25) [Acidithiobacillus caldus, Acidithiobacillus caldus DSM 8584]
Substrates and products: tetrathionate + H2O -> pentathionate + thiosulfate + sulfate (product: no detection of elemental sulfur) [Acidithiobacillus caldus, Acidithiobacillus caldus DSM 8584]
Metals and ions: Cu2+ (1 mM, more than 10fold stimulation) [Acidithiobacillus caldus]; Fe2+ (stimulation) [Acidithiobacillus caldus]; Mn2+ (stimulation) [Acidithiobacillus caldus]; Zn2+ (stimulation) [Acidithiobacillus caldus]
Activators (+): ammonium sulfate (about 2.5fold stimulation, maximum activity at 1.5 M) [Acidithiobacillus caldus]
Specific activity: 2.34 µmol/min/mg (pH 3.0, 40°C) [Acidithiobacillus caldus]
Localisation: periplasm [Acidithiobacillus caldus]
Subunits: dimer (2 * 52000, SDS-PAGE and MALDI-TOF) [Acidithiobacillus caldus]
Molecular weight: 52000 Da (2 * 52000, SDS-PAGE and MALDI-TOF) [Acidithiobacillus caldus]; 102000 Da (PAGE) [Acidithiobacillus caldus]
pH optimum: 3 [Acidithiobacillus caldus]
Temperature optimum: 40-45 °C [Acidithiobacillus caldus]
pI: 9.8 (isoelectric focusing) [Acidithiobacillus caldus]

Meulenberg, R.; Scheer, E.J.; Pronk, J.T.; Hazeu, W.; Bos, P.; Kuenen, J.G. Metabolism of tetrathionate in Thiobacillus acidophilus (1993), FEMS Microbiol. Lett., 112, 167-172.
Organisms: Acidiphilium acidophilum
Substrates and products: hydrolysis of trithionate, reaction of EC 3.12.1.1, and of tetrathionate are catalyzed by two different enzymes; tetrathionate + H2O -> sulfur + thiosulfate + sulfate + 2 H+ (product: stoichiometric conversion of tetrathionate to thiosulfate, sulfur and two protons)
Activators (+): ammonium sulfate (1 M, optimal concentration for stimulation)
Inhibitors (-): HgCl2 (0.05 mM, complete loss of activity); not inhibitory: azide at 1 mM, N-ethylmaleimide at 0.05 mM; thiosulfate (product inhibition, 40% inhibition at 1 mM)
KM: 0.3 mM for tetrathionate (pH 3.0, 30°C)
Localisation: soluble
pH optimum: 3
pH range: 2 (about 50% of maximum activity); 6 (no residual activity)
Temperature optimum: 40 °C
Thermal stability: 30 °C (100 h, complete loss of activity); 40 °C (20 h, complete loss of activity)
Storage: -20°C, enzyme is not affected by freezing and thawing; 0°C, stable for one week
Purification: high salt concentrations are needed to release enzyme activity during cell disruption

Kanao, T.; Matsumoto, C.; Shiraga, K.; Yoshida, K.; Takada, J.; Kamimura, K. Recombinant tetrathionate hydrolase from Acidithiobacillus ferrooxidans requires exposure to acidic conditions for proper folding (2010), FEMS Microbiol. Lett., 309, 43-47.
Organisms: Acidithiobacillus ferrooxidans
Protein: tth (Q0KK37)
Cofactors: no cofactor required during the refolding process, no cofoactor required for activity
Specific activity: 21 µmol/min/mg (recombinant protein, pH 3.0, 30°C)
Localisation: membrane (outer membrane)
Cloning: expression in REscherichia coli
Purification: expression in Escherichia coli results in the formation of inclusion bodies of the protein in an inactive form. The recombinant protein can be successfully activated after an in vitro refolding treatment. The enzyme requires exposure to an acidicenvironment during protein folding for activation

Protze, J.; Mueller, F.; Lauber, K.; Nab, B.; Mentele, R.; Lottspeich, F.; Kletzin, A. An extracellular tetrathionate hydrolase from the thermoacidophilic archaeon Acidianus ambivalens with an activity optimum at pH 1 (2011), Front. Microbiol., 2, 68.
Organisms: Acidianus ambivalens
Protein: tth1 (G8YXZ9)
Substrates and products: tetrathionate + H2O -> sulfur + thiosulfate + sulfate + 2 H+
KM: 0.8 mM for tetrathionate (pH 1, 80°C)
Specific activity: 15 µmol/min/mg (pH 1, 80°C)
Localisation: extracellular
Post-translational modification: glycoprotein (N-terminal amino acid sequence Gly-Pro-Ile-Val-Tyr-Thr-Tyr-Thr-Glu-Tyr-Asn-Gly-Thr-Tyr with Asn being glycosylated)
Subunits: dimer (and monomer, 2 * 54000, SDS-PAGE); monomer (and dimer, 1 * 54000, SDS-PAGE, x * 53642, calculated without gylcosylation)
Molecular weight: 53642 Da (and dimer, 1 * 54000, SDS-PAGE, x * 53642, calculated without gylcosylation); 54000 Da (gel filtration); 105000 Da (gel filtration)
pH optimum: 1
pH range: no activitiy at pH 6
Temperature optimum: 95 °C
Temperature range: no activity at 40°C; 50 °C (modest activity)
Purification: partial
Names used: tetrathionate hydrolase; Tth1

Beard, S.; Paradela, A.; Albar, J.P.; Jerez, C.A. Growth of Acidithiobacillus ferrooxidans ATCC 23270 in thiosulfate under oxygen-limiting conditions generates extracellular sulfur globules by means of a secreted tetrathionate hydrolase (2011), Front. Microbiol., 2, 79.
Organisms: Acidithiobacillus ferrooxidans
Protein: tth (B7J3C9)
Function: physiological function (under oxygen-sufficient conditions strain oxidizes thiosulfate to tetrathionate, which accumulates in the culture medium. Tetrathionate is then oxidized by tetrathionate hydrolase generating thiosulfate, elemental sulfur, and sulfate as final products. In thiosulfate-grown cultures shifted to oxygen-limiting conditions a massive production of extracellular conspicuous sulfur globules is seen, with concomitant decrease in tetrathionate concentration. Cellular tetrathionate hydrolase activity is negligible in oxygen-limiting conditions, while extracellular activity is high under both conditions)

De Jong, G.A.H.; Hazeu, W.; Bos, P.; Kuenen, J.G. Polythionate degradation by tetrathionate hydrolase of Thiobacillus ferrooxidans (1997), Microbiology, 143, 499-504.
Organisms: Acidithiobacillus ferrooxidans
Substrates and products: no substrates: trithionate, hexathionate; pentathionate + H2O -> 2 sulfur + thiosulfate + sulfate + 2 H+ (80% of the activity with tetrathionate); tetrathionate + H2O -> sulfur + thiosulfate + sulfate + 2 H+ (the end products of hydrolysis of both tetrathionate and pentathionate by the pure enzyme are thiosulfate, sulfur and sulfate)
KM: 0.05 mM for tetrathionate (pH 3.0, 30°C, presence of 0.5 M ammonium sulfate)
pH optimum: 4
Temperature optimum: 65 °C
Application: analysis (measurement of enzyme activity is based on a continuous spectrophotometric method that detects soluble intermediates that absorb in the UV region)

Kanao, T.; Nakayama, H.; Kato, M.; Kamimura, K. The sole cysteine residue (Cys301) of tetrathionate hydrolase from Acidithiobacillus ferrooxidans does not play a role in enzyme activity (2014), Biosci. Biotechnol. Biochem., 78, 2030-2035.
Organisms: Acidithiobacillus ferrooxidans
Protein: tth (B7J3C9)
Substrates and products: tetrathionate + H2O -> thiosulfate + sulfate + sulfur + 2 H+
Function: metabolism (the enzyme is a key enzyme in the dissimilatory sulfur oxidation pathway in this bacterium); the sole cysteine residue, Cys301, of tetrathionate hydrolase from Acidithiobacillus ferrooxidans does neither play a role in enzyme activity nor in subunit assembly; physiological function (the enzyme is key enzyme in the dissimilatory sulfur oxidation pathway and catalyzes tetrathionate hydrolysis to generate elemental sulfur, thiosulfate, and sulfate)
Variants: C301A (site-directed mutagenesis, the enzyme activities measured in the cysteine-deficient and wild-type enzymes are the same)
Subunits: homodimer
Molecular weight: 93000 Da (recombinant wild-type enzyme, gel filtration)
pH optimum: 3
Cloning: DNA and amino acid sequence determination and analysis, recombinant overexpression of wild-type and mutant enzymes in Escherichia coli strain BL21 Star(DE3) in inclusion bodies in an inactive form
Purification: recombinant inactive wild-type and mutant enzymes refolded from Escherichia coli strain BL21 Star(DE3) inclusion bodies
Renaturation: refolding of recombinant inactive wild-type and mutant enzymes from Escherichia coli strain BL21 Star(DE3) inclusion bodies
Names used: 4THase; Af-Tth

Yu, Y.; Liu, X.; Wang, H.; Li, X.; Lin, J. Construction and characterization of tetH overexpression and knockout strains of Acidithiobacillus ferrooxidans (2014), J. Bacteriol., 196, 2255-2264.
Organisms: Acidithiobacillus ferrooxidans
Protein: tth (B7J3C9) (gene tetH)
Function: malfunction the DELTAtetH mutant can survive in ferrous medium with an Fe2+ oxidation rate similar to that of the wild-type. For the tetH overexpression strain, the rate is relatively higher than that of the wild type; metabolism the organism can obtain energy from the oxidation of Fe2+, H2, and sulfur, and various reduced inorganic sulfur compounds (RISCs). Tetrathionate is a key intermediate during RISC oxidation, hydrolyzed by tetrathionate hydrolase (TetH), and used as sole energy source. Genes tetH and doxD2 act synergistically, and doxD2 is considered important in thiosulfate metabolism; physiological function the enzyme is a key enzyme in hydrolysis of tetrathionate for usage as sole energy source
Variants: construction of a tetH knockout mutant DELTAtetH and a tetH overexpression strain, the tetH overexpression strain grows better on sulfur and tetrathionate and possesses a higher rate of tetrathionate utilization and TetH activity than the wild-type. The DELTAtetH mutant cannot grow on tetrathionate but can proliferate on sulfur with a lower cell yield than the wild type
Cloning: gene tetH, genes tetH and doxD2 act synergistically, and doxD2 is considered important in thiosulfate metabolism, quantitative reverse transcription-PCR analysis
Names used: Teth

Kanao, T.; Onishi, M.; Kajitani, Y.; Hashimoto, Y.; Toge, T.; Kikukawa, H.; Kamimura, K. Characterization of tetrathionate hydrolase from the marine acidophilic sulfur-oxidizing bacterium, Acidithiobacillus thiooxidans strain SH (2018), Biosci. Biotechnol. Biochem., 82, 152-160 .
Organisms: Acidithiobacillus thiooxidans, Acidithiobacillus thiooxidans SH
Metals and ions: (NH4)2SO4 (1 M, 4fold increase in activity) [Acidithiobacillus thiooxidans]; KCl (2 M, 2.5fold increase in activity) [Acidithiobacillus thiooxidans]; Na2SO4 (1 M, 2.5fold increase in activity) [Acidithiobacillus thiooxidans]; NaCl (1 M, 2.5fold increase in activity) [Acidithiobacillus thiooxidans]
Inhibitors (-): KNO3 (1 M, 40% loss of activity) [Acidithiobacillus thiooxidans]; NaNO3 (1 M, 20% loss of activity) [Acidithiobacillus thiooxidans]
Function: metabolism (the enzyme is involved in tetrathionate metabolism, but also in thiosulfate and elemental sulfur metabolism) [Acidithiobacillus thiooxidans]
Localisation: outer membrane (localized on the outer membrane of the cell, and acts as a peripheral protein) [Acidithiobacillus thiooxidans]
Source tissue: culture condition:sulfur-grown cell [Acidithiobacillus thiooxidans]; culture condition:tetrathionate-grown cell [Acidithiobacillus thiooxidans]
Subunits: homodimer (2 * 52000, SDS-PAGE) [Acidithiobacillus thiooxidans]
Molecular weight: 97000 Da (gel filtration) [Acidithiobacillus thiooxidans]
pH optimum: 3 [Acidithiobacillus thiooxidans]
pH range: 1-4 (pH 1.0: about 40% of maximal activity, pH 4.0: about 55% of maximal activity) [Acidithiobacillus thiooxidans]
Temperature optimum: 55 °C [Acidithiobacillus thiooxidans]
Temperature range: 20-65 °C (20°C: about 40% of maximal activity, 65°C: about 65% of maximal activity) [Acidithiobacillus thiooxidans]
Cloning: expression in Escherichia coli BL21 StarTM(DE3) [Acidithiobacillus thiooxidans]
Purification: partial [Acidithiobacillus thiooxidans]
Names used: 4THase [Acidithiobacillus thiooxidans]; SH-tth [Acidithiobacillus thiooxidans]

Wang, Z.B.; Li, Y.Q.; Lin, J.Q.; Pang, X.; Liu, X.M.; Liu, B.Q.; Wang, R.; Zhang, C.J.; Wu, Y.; Lin, J.Q.; Chen, L.X. The two-component system RsrS-RsrR regulates the tetrathionate intermediate pathway for thiosulfate oxidation in Acidithiobacillus caldus (2016), Front. Microbiol., 7, 1755 .
Organisms: Acidithiobacillus caldus, Acidithiobacillus caldus MTH-04
Names used: Teth [Acidithiobacillus caldus]

Othman, E.; Yusof, F.; Azmi, A. Application of plackett-burman design for screening of parameters for the production of tetrathionate hydrolase by Thiobacillus ferrooxidans (2015), J. Eng. Sci. Technol., 10, 12-21 .
Organisms: Acidithiobacillus ferrooxidans
Localisation: periplasm
Application: industry (the enzyme can be employed for optimum enzymatic devulcanisation of rubber tire)